Cap2 (MGI:MGI:1914502)
GO-CAM causal activity model. Organism: Mus musculus.

Other statements:
- Cap2 (located in postsynaptic density) [direct assay: PMID 17114649]